EC 4.2.2.5: chondroitin AC lyase (BRENDA) (part 1 of 2)
Reaction: [1,3-beta-D-glucuronic acid-1,4-beta-D-hexosylamine]n = n-1 4-deoxy-beta-D-gluc-4-enuronosyl-1,4-beta-D-hexosylamine + [1,3-beta-D-glucuronic acid-1,4-beta-D-hexosylamine]
Class: Lyases > Carbon-oxygen lyases > Acting on polysaccharides
Synonyms: chondroitinase, lyase, chondroitin AC, chondroitin AC eliminase, chondroitinase AC, chondroitin sulfate lyase, A-Chase, F-Chase, ChSase-AC, EC 4.2.99.6, Chondroitin AC lyase, chondroitinase ACI, c-ACI, chondroitin lyase AC, chondroitinase ACII, c-ACII, ChnAC, ChonAC, chondroitin ACII lyase, chondroitin AC I lyase, chon-AC-lyase, AC I lyase, PL8A, Pedsa_3808
BRENDA pathways: sulfated glycosaminoglycan metabolism
MetaCyc pathways: chondroitin sulfate degradation I (bacterial)

Protein:
- Pedobacter heparinus, Proteus vulgaris, Paenarthrobacter aurescens, Aeromonas sp., Flavobacterium columnare, Flavobacterium columnare G4, Serratia marcescens, Homo sapiens, Paenarthrobacter aurescens 161MFSha2.1 [Hascall 1972, Klingbeil 1978, Aguiarand 1999, Michelacci 1975, Hiyama 1976, Hiyama 1977b, Ulrich 1979, Hiyama 1975, Kitamikado 1975, Gu 1995, Fethiere 1999, Griffin 1991, Fethiere 1998, Rye 2002a, Capila 2002, Rye 2002b, Suzuki 2002, Lunin 2004, Xie 2005, Ke 2005, Rye 2004, Hirano 2005, Rye 2006, Makovitzky 2006, Suomalainen 2006]
- further papers [Zhang 2009, Volpi 2008, Flangea 2009, Zamfir 2009, Zamfir 2011, Kunttu 2011, Williams 2017, Tao 2017]
- gene cAC; Pedobacter heparinus [Pojasek 2001]
- human intestinal anaerobic bacterium; Bacteroides stercoris, Bacteroides stercoris HJ-15 [Hong 2002]
- multiple forms: chondroitinase I, chondroitinase II and chondroitinase III; Paenarthrobacter aurescens [Hiyama 1977a]
- cslA (A9Y5J0); Bacteroides stercoris [Shim 2008]
- cslA (Q59288); Pedobacter heparinus [Coulson-Thomas 2008]
- cslA (Q59288) (gene cslA); Pedobacter heparinus [Tkalec 2000, Huang 2001]
- I6QML9; Arthrobacter sp. MAT3885 [Kale 2015]
- Pedsa_3808 (F0S764); Pseudopedobacter saltans, Pseudopedobacter saltans DSM 12145 [Rani 2018, Rani 2016]

Reaction and mechanism:
- [1,3-beta-D-glucuronic acid-1,4-beta-D-hexosylamine]n = n-1 4-deoxy-beta-D-gluc-4-enuronosyl-1,4-beta-D-hexosylamine + [1,3-beta-D-glucuronic acid-1,4-beta-D-hexosylamine] (acts on chondroitin 4-sulfate and chondroitin 6-sulfate, but less well on hyaluronate); Pedobacter heparinus, Bacteroides stercoris, Paenarthrobacter aurescens [Tkalec 2000, Pojasek 2001, Hong 2002, Suzuki 2002]
- [1,3-beta-D-glucuronic acid-1,4-beta-D-hexosylamine]n = n-1 4-deoxy-beta-D-gluc-4-enuronosyl-1,4-beta-D-hexosylamine + [1,3-beta-D-glucuronic acid-1,4-beta-D-hexosylamine] (acts on chondroitin 4-sulfate and chondroitin 6-sulfate, but less well on hyaluronate, lytic mechanism with Tyr242 acting as a general base that abstracts the proton from the C5 position of glucuronic acid while Asn183 and His233 neutralize the charge on the glucuronate acidic group, substrate binding site); Paenarthrobacter aurescens [Lunin 2004]
- [1,3-beta-D-glucuronic acid-1,4-beta-D-hexosylamine]n = n-1 4-deoxy-beta-D-gluc-4-enuronosyl-1,4-beta-D-hexosylamine + [1,3-beta-D-glucuronic acid-1,4-beta-D-hexosylamine] (acts on chondroitin 4-sulfate and chondroitin 6-sulfate, but less well on hyaluronate, mechanism, active site structure, His225, Tyr234, Arg288, and Glu371 form a catalytic tetrad); Pedobacter heparinus [Huang 2001]
- [1,3-beta-D-glucuronic acid-1,4-beta-D-hexosylamine]n = n-1 4-deoxy-beta-D-gluc-4-enuronosyl-1,4-beta-D-hexosylamine + [1,3-beta-D-glucuronic acid-1,4-beta-D-hexosylamine] (acts on chondroitin 4-sulfate and chondroitin 6-sulfate, but less well on hyaluronate, random endolytic elimination mechanism); Pedobacter heparinus [Rye 2002a]
- [1,3-beta-D-glucuronic acid-1,4-beta-D-hexosylamine]n = n-1 4-deoxy-beta-D-gluc-4-enuronosyl-1,4-beta-D-hexosylamine + [1,3-beta-D-glucuronic acid-1,4-beta-D-hexosylamine] (acts on chondroitin 4-sulfate and chondroitin 6-sulfate, but less well on hyaluronate, reaction mechanism); Pedobacter heparinus [Capila 2002]
- [1,3-beta-D-glucuronic acid-1,4-beta-D-hexosylamine]n = n-1 4-deoxy-beta-D-gluc-4-enuronosyl-1,4-beta-D-hexosylamine + [1,3-beta-D-glucuronic acid-1,4-beta-D-hexosylamine] (acts on chondroitin 4-sulfate and chondroitin 6-sulfate, but less well on hyaluronate, stepwise reaction mechanism); Pedobacter heparinus [Rye 2002b]
- [1,3-beta-D-glucuronic acid-1,4-beta-D-hexosylamine]n = n-1 4-deoxy-beta-D-gluc-4-enuronosyl-1,4-beta-D-hexosylamine + [1,3-beta-D-glucuronic acid-1,4-beta-D-hexosylamine] (random attack); Pedobacter heparinus [Hiyama 1976]
- [1,3-beta-D-glucuronic acid-1,4-beta-D-hexosylamine]n = n-1 4-deoxy-beta-D-gluc-4-enuronosyl-1,4-beta-D-hexosylamine + [1,3-beta-D-glucuronic acid-1,4-beta-D-hexosylamine] (stepwise attack); Paenarthrobacter aurescens [Hiyama 1976]

Natural substrates and products:
- chondroitin AC lyase activity is significantly related to the virulence of the strains at 25°C. ChonAC activity is significantly higher in the high virulence group than in the low virulence group at 25°C; Flavobacterium columnare [Suomalainen 2006]
- constitutive enzyme; Pedobacter heparinus, Flavobacterium columnare [Michelacci 1975, Griffin 1991]

Substrates and products:
- Arg292 is involved in recognition of the N-acetyl and sulfate moieties of galactosamine, but does not participate directly in catalysis; Pedobacter heparinus [Huang 2001]
- chondroitin/dermatan sulfate chain of decorin, with a high complexity due to the large variety of glycoforms, from human skin fibroblasts is released by reductive beta-elimination reaction and digested with chondroitin AC I lyase. Mass spectrometric substrate and product analysis, e.g. tetrasulfated octasaccharide, decasaccharides, a trisulfated, a hexasulfated [4,5-D-GlcAGalNAc(IdoAGalNAc)4], and [4,5-D-GlcAGalNAc(IdoAGalNAc)3], and disaccharides, overview; Homo sapiens [Zamfir 2011]
- developement of an assay using synthetic substrates, which can be monitored by 3 different techniques, UV-Vis spectroscopy, fluorescence spectroccopy, and fluoride ion-selective electrode usage, overview, products of chondroitin sulfate cleavages are disaccharides or oligosaccharides with DELTA4,5-unsaturated uronic acid resdiues at the nonreducing end, methyl 4-deoxy-4-fluoro-beta-D-glucopyranosiduronic acid is a poor substrate; Pedobacter heparinus [Rye 2002a]
- digestion of amyloid fibrils with chondroitinase AC hydrolyzes keratan sulfate and heparan sulfate; Pedobacter heparinus [Makovitzky 2006]
- does not split endogalactosaminidic bonds neighbouring to reduced disaccharide units; Proteus vulgaris [Klingbeil 1978]
- elimination mechanism, but no syn-elimination, resulting in disaccharides or oligosaccharides with DELTA4,5-unsaturated uronic acid residues at the nonreducing end; Pedobacter heparinus [Rye 2002b]
- no activity with chondroitin sulfate B, heparin or heparan sulfate; Serratia marcescens [Ke 2005]
- no activity with dermatan sufate, heparin and heparan sulfate, the latter of porcine or bovine source; Bacteroides stercoris, Bacteroides stercoris HJ-15 [Hong 2002]
- no activity with dermatan sulfate; Paenarthrobacter aurescens [Hiyama 1977a]
- no activity with dermatan sulfate or heparin as substrate; Bacteroides stercoris [Shim 2008]
- substrate specificity, no activity with dermatan sulfate; Paenarthrobacter aurescens [Lunin 2004]
- the active site forms a tunnel, structurally involved residue Arg292 is responsible for substrate recognition of N-acetyl or O-sulfo moieties in galactosamine residues, it does not participate in catalysis; Pedobacter heparinus [Capila 2002]
- the enzyme als acts as an exoglycosidase towards hyaluronate; Paenarthrobacter aurescens [Ulrich 1979]
- 4-O-(2',4'-dinitrophenyl)-beta-D-glucopyranosiruronic acid -> ?; Pedobacter heparinus [Rye 2006]
- benzyl 4-deoxy-4-fluoro-beta-D-glucopyranosiduronic acid -> ? (synthetic chromogenic substrate); Pedobacter heparinus [Rye 2002a, Rye 2002b]
- benzyl 4-O-(2',4'-dinitrophenyl)-beta-D-glucopyranosiduronic acid -> ? (synthetic chromogenic substrate); Pedobacter heparinus [Rye 2002a, Rye 2002b]
- benzyl 4-O-(2'-nitrophenyl)-beta-D-glucopyranosiduronic acid -> ? (synthetic chromogenic substrate); Pedobacter heparinus [Rye 2002b]
- benzyl 4-O-(3',4'-dinitrophenyl)-beta-D-glucopyranosiduronic acid -> ? (synthetic chromogenic substrate); Pedobacter heparinus [Rye 2002b]
- benzyl 4-O-(4'-chloro-2'-nitrophenyl)-beta-D-glucopyranosiduronic acid -> ? (synthetic chromogenic substrate); Pedobacter heparinus [Rye 2002b]
- benzyl S-(2-acetamido-2-deoxy-beta-D-galactopyranosyl)-(1-4)-4-deoxy-4-thio-beta-D-glucopyranosiduronic acid -> ? (very slow cleavage, 9% product after 24 h); Pedobacter heparinus [Rye 2004]
- chondroitin -> ?; Pedobacter heparinus, Paenarthrobacter aurescens [Hiyama 1977b]
- chondroitin -> ? (best substrate); Pedobacter heparinus [Capila 2002]
- chondroitin -> ? (degradation is faster than with chondroitin 4-sulfate or chondroitin 6-sulfate); Pedobacter heparinus, Paenarthrobacter aurescens [Hiyama 1976, Hiyama 1977a]
- chondroitin 4-sulfate -> 2-acetamido-2-deoxy-3-O-(beta-D-gluco-4-enepyranosyluronic acid)-4-O-sulfo-D-galactose; Pedobacter heparinus, Paenarthrobacter aurescens, Flavobacterium columnare, Pseudopedobacter saltans, Pseudopedobacter saltans DSM 12145 [Hascall 1972, Hiyama 1976, Hiyama 1977a, Gu 1995, Fethiere 1999, Griffin 1991, Rani 2016]
- chondroitin 4-sulfate -> 2-acetamido-2-deoxy-3-O-(beta-D-gluco-4-enepyranosyluronic acid)-4-O-sulfo-D-galactose (i.e. chondroitin sulfate A); Pedobacter heparinus [Michelacci 1975]
- chondroitin 4-sulfate -> ?; Pseudopedobacter saltans, Pseudopedobacter saltans DSM 12145 [Rani 2018]
- chondroitin 4-sulfate -> ? (61% of the activity with hyaluronic acid); Arthrobacter sp. MAT3885 [Kale 2015]
- chondroitin 4-sulfate -> ? (ACII lyase is an exolytic enzyme able to cut the polysaccharide chains starting from the nonreducing end); Paenarthrobacter aurescens [Volpi 2008]
- chondroitin 4-sulfate -> ? (chondroitin AC lyase is specific for chondroitin 4-sulfate and has endolytic activity); Pedobacter heparinus [Volpi 2008]
- chondroitin 4-sulfate -> ? (exolytic action pattern; product: the products afforded by chondroitinase ACII contain primarily unsaturated disaccharide); Paenarthrobacter aurescens [Zhang 2009]
- chondroitin 4-sulfate -> ? (random endolytic action pattern; product: the products of chondroitinase AC contain unsaturated oligosaccharides of sizes ranging from disaccharide to decasaccharide); Pedobacter heparinus [Zhang 2009]
- chondroitin 6-sulfate -> ?; Pedobacter heparinus, Paenarthrobacter aurescens, Flavobacterium columnare, Pseudopedobacter saltans, Pseudopedobacter saltans DSM 12145 [Hiyama 1976, Hiyama 1977a, Gu 1995, Fethiere 1999, Griffin 1991, Rani 2018, Rani 2016]
- chondroitin 6-sulfate -> ? (86% of the activity with hyaluronic acid); Arthrobacter sp. MAT3885 [Kale 2015]
- chondroitin 6-sulfate -> ? (exolytic action pattern; product: the products afforded by chondroitinase ACII contain primarily unsaturated disaccharide); Paenarthrobacter aurescens [Zhang 2009]
- chondroitin 6-sulfate -> ? (i.e. chondroitin sulfate C); Pedobacter heparinus [Michelacci 1975]
- chondroitin 6-sulfate -> ? (random endolytic action pattern; product: the products of chondroitinase AC contain unsaturated oligosaccharides of sizes ranging from disaccharide to decasaccharide); Pedobacter heparinus [Zhang 2009]
- chondroitin 6-sulfate -> ? (the degradation of chondroitin by an anionic E1cb elimination mechanism involves proton abstraction from C5 of glucuronic acid, Tyr234 is the key base catalysts); Pedobacter heparinus [Rye 2006]
- chondroitin sulfate A -> ?; Serratia marcescens, Paenarthrobacter aurescens, Paenarthrobacter aurescens 161MFSha2.1 [Ke 2005, Williams 2017]
- chondroitin sulfate A -> ? (i.e. chondroitin 4-sulfate); Pedobacter heparinus, Paenarthrobacter aurescens [Rye 2002a, Tkalec 2000, Capila 2002, Rye 2002b, Lunin 2004]
- chondroitin sulfate A -> ? (i.e. chondroitin 4-sulfate, best substrate); Bacteroides stercoris, Bacteroides stercoris HJ-15 [Hong 2002]
- chondroitin sulfate A -> ? (i.e. chondroitin 4-sulfate, best substrate, wild-type enzyme and mutants R292A, R288A, H225A and Y234F); Pedobacter heparinus [Huang 2001]
- chondroitin sulfate A -> ? (relative activity: 100% (recombinant protein), 100% (native protein)); Bacteroides stercoris [Shim 2008]
- chondroitin sulfate A -> unsaturated chondroitin A sulfate disaccharide (i.e. chondroitin 4-sulfate); Pedobacter heparinus [Pojasek 2001]
- chondroitin sulfate B -> ?; Paenarthrobacter aurescens, Paenarthrobacter aurescens 161MFSha2.1 [Williams 2017]
- chondroitin sulfate C -> ?; Serratia marcescens, Paenarthrobacter aurescens, Paenarthrobacter aurescens 161MFSha2.1 [Ke 2005, Williams 2017]
- chondroitin sulfate C -> ? (i.e. chondroitin 6-sulfate); Pedobacter heparinus, Paenarthrobacter aurescens [Rye 2002a, Tkalec 2000, Capila 2002, Rye 2002b, Suzuki 2002, Lunin 2004]
- chondroitin sulfate C -> ? (i.e. chondroitin 6-sulfate, low activity); Bacteroides stercoris, Bacteroides stercoris HJ-15 [Hong 2002]
- chondroitin sulfate C -> ? (i.e. chondroitin 6-sulfate, wild-type enzyme and mutants R292A, R288A, and Y234F); Pedobacter heparinus [Huang 2001]
- chondroitin sulfate C -> ? (relative activity: 42% (recombinant protein), 46% (native protein)); Bacteroides stercoris [Shim 2008]
- chondroitin sulfate C -> unsaturated chondroitin sulfate C disaccharide (i.e. chondroitin 6-sulfate; product: product analysis); Pedobacter heparinus [Pojasek 2001]
- chondroitin sulfate D -> ?; Paenarthrobacter aurescens, Paenarthrobacter aurescens 161MFSha2.1 [Williams 2017]
- chondroitin sulfate E -> ?; Paenarthrobacter aurescens, Paenarthrobacter aurescens 161MFSha2.1 [Williams 2017]
- chondroitin sulfate/dermatan sulfate chain -> ? (chondroitin AC I lyase cleaves the linkage between GalNAc and D-GlcA, with the formation of a 4,5 double bond at HexA and a water molecule elimination); Pedobacter heparinus [Flangea 2009]
- chondroitin/dermatan sulfate chain -> ? (chon-AC-lyase cleaves the linkage between GalNAc and D-GlcA); Pedobacter heparinus [Zamfir 2009]
- dermatan sulfate -> ?; Pedobacter heparinus, Paenarthrobacter aurescens [Gu 1995, Volpi 2008]
- dermatan sulfate -> ? (wild-type enzyme and mutants R292A, and Y234F); Pedobacter heparinus [Huang 2001]
- GlcNAc-D-glucuronic acid-GlcNAc-D-glucuronic acid -> DELTA-4,5-uronic acid-GlcNAc + N-acetyl-D-glucosamine + DELTA-4,5-glucuronic acid; Paenarthrobacter aurescens [Ulrich 1979]
- heparan sulfate -> ? (wild-type enzyme and mutants R292A, R288A, and Y234F); Pedobacter heparinus [Huang 2001]
- hyaluronan -> ?; Paenarthrobacter aurescens [Lunin 2004, Hirano 2005]
- hyaluronan methyl ester -> ?; Paenarthrobacter aurescens [Hirano 2005]
- hyaluronate -> ?; Paenarthrobacter aurescens, Flavobacterium columnare [Hiyama 1977b, Griffin 1991]
- hyaluronate -> ? (degradation is faster than with chondroitin 4-sulfate or chondroitin 6-sulfate); Pedobacter heparinus, Paenarthrobacter aurescens [Hiyama 1976, Hiyama 1977a]
- hyaluronate -> hyaluronate oligosaccharides; Pedobacter heparinus [Tao 2017]
- hyaluronic acid -> ?; Pedobacter heparinus, Serratia marcescens, Pseudopedobacter saltans, Pseudopedobacter saltans DSM 12145, Arthrobacter sp. MAT3885 [Capila 2002, Ke 2005, Rani 2016, Kale 2015]
- hyaluronic acid -> ? (low activity); Bacteroides stercoris, Bacteroides stercoris HJ-15 [Hong 2002]
- hyaluronic acid -> ? (relative activity: 54% (recombinant protein), 67% (native protein)); Bacteroides stercoris [Shim 2008]
- hyaluronic acid -> ? (wild-type enzyme and mutants R292A, R288A, and Y234F); Pedobacter heparinus [Huang 2001]
- methyl 4-deoxy-4-fluoro-beta-D-glucopyranosiduronic acid -> ? (synthetic chromogenic substrate); Pedobacter heparinus [Rye 2002b]
- phenyl 4-deoxy-4-fluoro-beta-D-glucopyranosiduronic acid -> ? (synthetic chromogenic substrate); Pedobacter heparinus [Rye 2002a, Rye 2002b]
- phenyl 4-methylumbelliferyl-beta-D-glucopyranosiduronic acid -> ? (synthetic chromogenic substrate); Pedobacter heparinus [Rye 2002a, Rye 2002b]
- phenyl 4-O-(2',4'-dinitrophenyl)-beta-D-glucopyranosiduronic acid -> ?; Pedobacter heparinus [Rye 2004]
- proteoglycan -> protein-keratan sulfate (product: the protein-keratan sulfate core isolated after limit digestion of proteoglycan contains about 44% protein, 38% keratan sulfate, and 18% of the enzymatically modified oligosaccharide attachment region between the chondroitin sulfate chains and protein core: gluco-4-enepyranosyluronic acid-(galactosyl)2-xylose); Pedobacter heparinus [Hascall 1972]

Metals and ions:
- Ba2+ (1 mM, activates); Aeromonas sp. [Kitamikado 1975]
- Ba2+ (activates more effectively than univalent cations); Paenarthrobacter aurescens [Hiyama 1977b]
- Ca2+ (1 mM, activates); Aeromonas sp. [Kitamikado 1975]
- Ca2+ (activates more effectively than univalent cations); Paenarthrobacter aurescens [Hiyama 1977b]
- Ca2+ (presence of Ca2+ enhances the enzyme activity but does not impart any structural stability); Pseudopedobacter saltans [Rani 2018]
- Co2+ (activates more effectively than univalent cations); Paenarthrobacter aurescens [Hiyama 1977b]
- K+ (activates); Paenarthrobacter aurescens [Hiyama 1977b]
- Mg2+ (1 mM, activates); Aeromonas sp. [Kitamikado 1975]
- Mg2+ (activates more effectively than univalent cations); Paenarthrobacter aurescens [Hiyama 1977b]
- Mn2+ (1 mM, activates); Aeromonas sp. [Kitamikado 1975]
- Na+ (activates); Paenarthrobacter aurescens [Hiyama 1977b]

Activators (+):
- not affected by Mg2+, Mn2+, Ca2+, Co2+, and EDTA; Bacteroides stercoris [Hong 2002]
- Ca2+ (20 mM, 2fold activation); Pseudopedobacter saltans [Rani 2016]
- chondroitin 4-sulfate (2.5fold induction of enzyme expression); Pedobacter heparinus [Tkalec 2000]
- Na+ (100 mM, 2fold activation); Pseudopedobacter saltans [Rani 2016]

Inhibitors (-):
- degree of inhibition by fatty acids depends on the chain length and the number of unsaturated bonds as well as the stereochemistry, overview; Paenarthrobacter aurescens, Pedobacter heparinus [Suzuki 2002]
- not affected by Mg2+, Mn2+, Ca2+, Co2+, and EDTA; Bacteroides stercoris [Hong 2002]
- (13Z)-docos-13-enoic acid; Paenarthrobacter aurescens, Pedobacter heparinus [Suzuki 2002]
- arachidic acid; Paenarthrobacter aurescens [Suzuki 2002]
- arachidic acid (weak inhibition); Pedobacter heparinus [Suzuki 2002]
- behenic acid; Paenarthrobacter aurescens [Suzuki 2002]
- behenic acid (weak inhibition); Pedobacter heparinus [Suzuki 2002]
- benzyl 4-deoxy-5-fluoro-beta-D-galactopyranosiduronic acid (competitive inhibition); Pedobacter heparinus [Rye 2002b]
- benzyl S-(2-acetamido-2-deoxy-beta-D-galactopyranosyl)-(1-4)-4-deoxy-4-thio-beta-D-glucopyranosiduronic acid (competitive versus phenyl 4-O -(2',4'-dinitrophenyl)-beta-D-glucopyranosiduronic acid); Pedobacter heparinus [Rye 2004]
- capric acid (weak inhibition); Paenarthrobacter aurescens, Pedobacter heparinus [Suzuki 2002]
- Cu2+; Paenarthrobacter aurescens, Aeromonas sp., Bacteroides stercoris [Hiyama 1977b, Kitamikado 1975, Shim 2008]
- Cu2+ (strong inhibition); Bacteroides stercoris [Hong 2002]
- dermatan sulfate; Paenarthrobacter aurescens [Hiyama 1977b]
- EDTA (presence of EDTA decreases the melting temperature); Pseudopedobacter saltans [Rani 2018]
- eicosadienoic acid; Paenarthrobacter aurescens, Pedobacter heparinus [Suzuki 2002]
- eicosanoic acid; Paenarthrobacter aurescens, Pedobacter heparinus [Suzuki 2002]
- eicosapentaenoic acid; Paenarthrobacter aurescens, Pedobacter heparinus [Suzuki 2002]
- eicosatetraenoic acid; Paenarthrobacter aurescens, Pedobacter heparinus [Suzuki 2002]
- eicosatrienoic acid; Paenarthrobacter aurescens, Pedobacter heparinus [Suzuki 2002]
- elaidic acid; Paenarthrobacter aurescens, Pedobacter heparinus [Suzuki 2002]
- Fe2+; Paenarthrobacter aurescens, Aeromonas sp. [Hiyama 1977b, Kitamikado 1975]
- heparin; Bacteroides stercoris [Shim 2008]
- lauric acid (weak inhibition); Paenarthrobacter aurescens, Pedobacter heparinus [Suzuki 2002]
- linoleic acid; Paenarthrobacter aurescens, Pedobacter heparinus [Suzuki 2002]
- linolenic acid; Paenarthrobacter aurescens, Pedobacter heparinus [Suzuki 2002]
- methyl (9Z)-octadecenoate (weak inhibition); Paenarthrobacter aurescens, Pedobacter heparinus [Suzuki 2002]
- myristic acid; Paenarthrobacter aurescens [Suzuki 2002]
- myristic acid (weak inhibition); Pedobacter heparinus [Suzuki 2002]
- myristoleic acid; Paenarthrobacter aurescens [Suzuki 2002]
- myristoleic acid (weak inhibition); Pedobacter heparinus [Suzuki 2002]
- nervonic acid; Paenarthrobacter aurescens, Pedobacter heparinus [Suzuki 2002]
- Ni2+; Bacteroides stercoris [Hong 2002, Shim 2008]
- oleic acid; Paenarthrobacter aurescens, Pedobacter heparinus [Suzuki 2002]
- p-chloromercuriphenyl sulfonic acid (strong inhibition); Bacteroides stercoris [Hong 2002]
- palmitic acid; Paenarthrobacter aurescens [Suzuki 2002]
- palmitic acid (weak inhibition); Pedobacter heparinus [Suzuki 2002]
- palmitoleic acid; Paenarthrobacter aurescens, Pedobacter heparinus [Suzuki 2002]
- Pb2+; Paenarthrobacter aurescens [Hiyama 1977b]
- petroselinic acid; Paenarthrobacter aurescens, Pedobacter heparinus [Suzuki 2002]
- phenyl 4-deoxy-4,4-difluoro-beta-D-xylo-hexopyranosiduronic acid (competitive inhibition); Pedobacter heparinus [Rye 2002b]
- ricinoleic acid; Paenarthrobacter aurescens [Suzuki 2002]
- ricinoleic acid (weak inhibition); Pedobacter heparinus [Suzuki 2002]
- Sn2+; Paenarthrobacter aurescens [Hiyama 1977b]
- stearic acid; Paenarthrobacter aurescens [Suzuki 2002]
- stearic acid (weak inhibition); Pedobacter heparinus [Suzuki 2002]
- vaccenic acid; Paenarthrobacter aurescens, Pedobacter heparinus [Suzuki 2002]
- Zn2+; Aeromonas sp., Bacteroides stercoris [Kitamikado 1975, Shim 2008]
- Zn2+ (strong inhibition); Bacteroides stercoris [Hong 2002]

References:
[Hascall 1972] Hascall, V.C.; Riolo, R.L.; Hayward, J.; Reynolds, C.C. Treatment of bovine nasal cartilage proteoglycan with chondroitinases from Flavobacterium heparinum and Proteus vulgaris (1972), J. Biol. Chem., 247, 4521-4528.
[Klingbeil 1978] Klingbeil, U.; Klein, U.; von Figura, K. Action of chondroitinases ABC and AC on chondroitin 4-sulfate-oligosaccharides with terminal N-acetylgalactosaminitol residues (1978), Hoppe-Seyler's Z. Physiol. Chem., 359, 765-767.
[Aguiarand 1999] Aguiarand, J.A.K.; Michelacci, Y.M. Preparation and purification of Flavobacterium heparinum chondroitinases AC and B by hydrophobic interaction chromatography (1999), Braz. J. Med. Biol. Res., 32, 545-550.
[Michelacci 1975] Michelacci, Y.M.; Dietrich, C.P. A comparative study between a chondroitinase B and a chondroitinase AC from Flavobacterium heparinum: Isolation of a chondroitinase AC-susceptible dodecasaccharide from chondroitin sulphate B (1975), Biochem. J., 151, 121-129.
[Hiyama 1976] Hiyama, K.; Okada, S. Action of chondroitinases. I. The mode of action of two chondroitinase-AC preparations of different origin (1976), J. Biochem., 80, 1201-1207.
[Hiyama 1977a] Hiyama, K.; Okada, S. Multiple forms of chondroitinase AC from Arthrobacter aurescens (1977), Agric. Biol. Chem., 41, 1279-1286.
[Hiyama 1977b] Hiyama, K.; Okada, S. Action of chondroitinases. III. Ionic strength effects and kinetics in the action of chondroitinase AC (1977), J. Biochem., 82, 429-436.
[Ulrich 1979] Ulrich, H.P.; Klein, U.; von Figura, K. Degradation of even-numbered reduced and non-reduced hyaluronate oligosaccharides with D-glucuronic acid or N-acetyl-D-glucosamine as non-reducing terminal by chondroitin ABC and AC lyases (1979), Hoppe-Seyler's Z. Physiol. Chem., 360, 1457-1463.
[Hiyama 1975] Hiyama, K.; Okada, S. Amino acid composition and physiochemical characterization of chondroitinase from Arthrobacter aurescens (1975), J. Biochem., 78, 1183-1190.
[Kitamikado 1975] Kitamikado, M.; Lee, Y.Z. Chondroitinase-producing bacteria in natural habitats (1975), Appl. Microbiol., 29, 414-421.
[Gu 1995] Gu, K.; Linhardt, R.L.; Laliberte, M.; Gu, K.; Zimmermann, J. Purification, characterization and specificity of chondroitin lyases and glycuronidase from Flavobacterium heparinum (1995), Biochem. J., 312, 569-577.
[Fethiere 1999] Fethiere, J.; Eggimann, B.; Cygler, M. Crystal structure of chondroitin AC lyase, a representative of a family of glycosaminoglycan degrading enzymes (1999), J. Mol. Biol., 288, 635-647.
[Griffin 1991] Griffin, B.R. Characteristics of a chondroitin AC lyase produced by Cytophaga columnaris (1991), Trans. Am. Fish. Soc., 120, 391-395.
[Fethiere 1998] Fethiere, J.; Shilton, B.H.; Li, Y.; Allaire, M.; Laliberte, M.; Eggimann, B.; Cygler, M. Crystallization and preliminary analysis of chondroitinase AC from Flavobacterium heparinum (1998), Acta Crystallogr. Sect. D, 54, 279-280.
[Rye 2002a] Rye, C.S.; Withers, S.G. Development of an assay and determination of kinetic parameters for chondroitin AC lyase using defined synthetic substrates (2002), Anal. Biochem., 308, 77-82.
[Tkalec 2000] Tkalec, A.L.; Fink, D.; Blain, F.; Zhang-Sun, G.; Laliberte, M.; Bennett, D.C.; Gu, K.; Zimmermann, J.J.F.; Su, H. Isolation and expression in Escherichia coli of cslA and cslB, genes coding for the chondroitin sulfate-degrading enzymes chondroitinase AC and chondroitinase B, respectively, from Flavobacterium heparinum (2000), Appl. Environ. Microbiol., 66, 29-35.
[Pojasek 2001] Pojasek, K.; Shriver, Z.; Kiley, P.; Venkataraman, G.; Sasisekharan, R. Recombinant expression, purification, and kinetic characterization of chondroitinase AC and chondroitinase B from Flavobacterium heparinum (2001), Biochem. Biophys. Res. Commun., 286, 343-351.
[Huang 2001] Huang, W.; Boju, L.; Tkalec, L.; Su, H.; Yang, H.O.; Gunay, N.S.; Linhardt, R.J.; Kim, Y.S.; Matte, A.; Cygler, M. Active site of chondroitin AC lyase revealed by the structure of enzyme-oligosaccharide complexes and mutagenesis (2001), Biochemistry, 40, 2359-2372.
[Capila 2002] Capila, I.; Wu, Y.; Rethwisch, D.W.; Matte, A.; Cygler, M.; Linhardt, R.J. Role of arginine 292 in the catalytic activity of chondroitin AC lyase from Flavobacterium heparinum (2002), Biochim. Biophys. Acta, 1597, 260-270.
[Hong 2002] Hong, S.W.; Kim, B.T.; Shin, H.Y.; Kim, W.S.; Lee, K.S.; Kim, Y.S.; Kim, D.H. Purification and characterization of novel chondroitin ABC and AC lyases from Bacteroides stercoris HJ-15, a human intestinal anaerobic bacterium (2002), Eur. J. Biochem., 269, 2934-2940.
[Rye 2002b] Rye, C.S.; Withers, S.G. Elucidation of the mechanism of polysaccharide cleavage by chondroitin AC lyase from Flavobacterium heparinum (2002), J. Am. Chem. Soc., 124, 9756-9767.
[Suzuki 2002] Suzuki, K.; Terasaki, Y.; Uyeda, M. Inhibition of hyaluronidases and chondroitinases by fatty acids (2002), J. Enzyme Inhib. Med. Chem., 17, 183-186.
[Lunin 2004] Lunin, V.V.; Li, Y.; Linhardt, R.J.; Miyazono, H.; Kyogashima, M.; Kaneko, T.; Bell, A.W.; Cygler, M. High-resolution crystal structure of Arthrobacter aurescens chondroitin AC lyase: an enzyme-substrate complex defines the catalytic mechanism (2004), J. Mol. Biol., 337, 367-386.
[Xie 2005] Xie, H.X.; Nie, P.; Chang, M.X.; Liu, Y.; Yao, W.J. Gene cloning and functional analysis of glycosaminoglycan-degrading enzyme chondroitin AC lyase from Flavobacterium columnare G4 (2005), Arch. Microbiol., 184, 49-55.
[Ke 2005] Ke, T.; Zhangfu, L.; Qing, G.; Yong, T.; Hong, J.; Hongyan, R.; Kun, L.; Shigui, L. Isolation of Serratia marcescens as a chondroitinase-producing bacterium and purification of a novel chondroitinase AC (2005), Biotechnol. Lett., 27, 489-493.
[Rye 2004] Rye, C.S.; Withers, S.G. The synthesis of a novel thio-linked disaccharide of chondroitin as a potential inhibitor of polysaccharide lyases (2004), Carbohydr. Res., 339, 699-703.
[Hirano 2005] Hirano, K.; Sakai, S.; Ishikawa, T.; Avci, F.Y.; Linhardt, R.J.; Toida, T. Preparation of the methyl ester of hyaluronan and its enzymatic degradation (2005), Carbohydr. Res., 340, 2297-2304.
[Rye 2006] Rye, C.S.; Matte, A.; Cygler, M.; Withers, S.G. An atypical approach identifies TYR234 as the key base catalyst in chondroitin AC lyase (2006), ChemBioChem, 7, 631-637.
[Makovitzky 2006] Makovitzky, J.; Richter, S.; Appel, T.R. Topooptical investigations and enzymatic digestions on tissue-isolated amyloid fibrils (2006), Acta Histochem., 108, 193-196.
[Suomalainen 2006] Suomalainen, L.R.; Tiirola, M.; Valtonen, E.T. Chondroitin AC lyase activity is related to virulence of fish pathogenic Flavobacterium columnare (2006), J. Fish Dis., 29, 757-763.
[Zhang 2009] Zhang, Z.; Park, Y.; Kemp, M.M.; Zhao, W.; Im, A.R.; Shaya, D.; Cygler, M.; Kim, Y.S.; Linhardt, R.J. Liquid chromatography-mass spectrometry to study chondroitin lyase action pattern (2009), Anal. Biochem., 385, 57-64.
[Volpi 2008] Volpi, N.; Maccari, F. Structural characterization and antithrombin activity of dermatan sulfate purified from marine clam Scapharca inaequivalvis (2008), Glycobiology, 19, 356-367.
[Coulson-Thomas 2008] Coulson-Thomas, Y.M.; Coulson-Thomas, V.J.; Filippo, T.R.; Mortara, R.A.; da Silveira, R.B.; Nader, H.B.; Porcionatto, M.A. Adult bone marrow-derived mononuclear cells expressing chondroitinase AC transplanted into CNS injury sites promote local brain chondroitin sulphate degradation (2008), J. Neurosci. Methods, 171, 19-29.
[Shim 2008] Shim, K.W.; Kim, D.H. Cloning and expression of chondroitinase AC from Bacteroides stercoris HJ-15 (2008), Protein Expr. Purif., 58, 222-228.
[Flangea 2009] Flangea, C.; Schiopu, C.; Sisu, E.; Serb, A.; Przybylski, M.; Seidler, D.G.; Zamfir, A.D. Determination of sulfation pattern in brain glycosaminoglycans by chip-based electrospray ionization ion trap mass spectrometry (2009), Anal. Bioanal. Chem., 395, 2489-2498.
[Zamfir 2009] Zamfir, A.D.; Flangea, C.; Sisu, E.; Serb, A.F.; Dinca, N.; Bruckner, P.; Seidler, D.G. Analysis of novel over- and under-sulfated glycosaminoglycan sequences by enzyme cleavage and multiple stage MS (2009), Proteomics, 9, 3435-3444.
[Zamfir 2011] Zamfir, A.D.; Flangea, C.; Sisu, E.; Seidler, D.G.; Peter-Katalinic J. Combining size-exclusion chromatography and fully automated chip-based nanoelectrospray quadrupole time-of-flight tandem mass spectrometry for structural analysis of chondroitin/dermatan sulfate in human decorin (2011), Electrophoresis, 32, 1639-1646.
[Kunttu 2011] Kunttu, H.M.; Jokinen, E.I.; Valtonen, E.T.; Sundberg, L.R. Virulent and nonvirulent Flavobacterium columnare colony morphologies: characterization of chondroitin AC lyase activity and adhesion to polystyrene (2011), J. Appl. Microbiol., 111, 1319-1326.
[Williams 2017] Williams, A.; He, W.; Cress, B.F.; Liu, X.; Alexandria, J.; Yoshizawa, H.; Nishimura, K.; Toida, T.; Koffas, M.; Linhardt, R.J. Cloning and expression of recombinant chondroitinase ACII and its comparison to the Arthrobacter aurescens enzyme (2017), Biotechnol. J., 12, 1700239 .
[Tao 2017] Tao, L.; Song, F.; Xu, N.; Li, D.; Linhardt, R.J.; Zhang, Z. New insights into the action of bacterial chondroitinase AC I and hyaluronidase on hyaluronic acid (2017), Carbohydr. Polym., 158, 85-92 .
[Rani 2018] Rani, A.; Dhillon, A.; Sharma, K.; Goyal, A. Insights into the structural characteristics and substrate binding analysis of chondroitin AC lyase (PsPL8A) from Pedobacter saltans (2018), Int. J. Biol. Macromol., 109, 980-991 .
[Rani 2016] Rani, A.; Goyal, A. A new member of family 8 polysaccharide lyase chondroitin AC lyase (PsPL8A) from Pedobacter saltans displays endo- and exo-lytic catalysis (2016), J. Mol. Catal. B, 134, 215-224 .
[Kale 2015] Kale, V.; Fridjonsson, O.; Jonsson, J.O.; Kristinsson, H.G.; Omarsdottir, S.; Hreggvidsson, G.O. Chondroitin lyase from a marine Arthrobacter sp. MAT3885 for the production of chondroitin sulfate disaccharides (2015), Mar. Biotechnol., 17, 479-492 .